EC 1.1.1.126: 2-dehydro-3-deoxy-D-gluconate 6-dehydrogenase (BRENDA)
Reaction: 2-dehydro-3-deoxy-D-gluconate + NADP+ = (4S,5S)-4,5-dihydroxy-2,6-dioxohexanoate + NADPH + H+
Class: Oxidoreductases > Acting on the CH-OH group of donors > With NAD+ or NADP+ as acceptor
Synonyms: 2-keto-3-deoxy-D-gluconate dehydrogenase, 2-keto-3-deoxygluconate dehydrogenase, DDGDH, ketodeoxygluconate dehydrogenase, NAD-dependent 3-dehydro-2-deoxy-D-gluconate dehydrogenase
MetaCyc pathways: alginate degradation

Preiss, J.; Ashwell, G. Alginic acid metabolism in bacteria. II. The enzymatic reduction of 4-deoxy-L-erythro-5-hexoseulose uronic acid to 2-keto-3-deoxy-D-gluconic acid (1962), J. Biol. Chem., 237, 317-321.
Organisms: Pseudomonas sp.
Protein: alginate-adapted
Natural substrates and products: (4S,5S)-4,5-dihydroxy-2,6-dioxohexanoate + NADPH => 2-dehydro-3-deoxy-D-gluconate + NADP+ (irreversible at pH 7.0, 1% reversibility at pH 10.0)
Cofactors: NADH (7.2% of the rate compared to NADPH); NADPH
Inhibitors (-): p-hydroxymercuribenzoate (26% inhibition at 0.1 mM); Tris-HCl (67% inhibition at pH 7.5, 50 mM)
KM: 0.032 mM for NADPH; 0.36 mM for (4S,5S)-4,5-dihydroxy-2,6-dioxohexanoate
Specific activity: 15.9 µmol/min/mg
Source tissue: cell culture (inducible enzyme synthesis by growth in alginate-containing medium)
pH optimum: 7-7.5
Stability: unstable in the absence of NADP+
Storage: 0-3°C, 1 mM NADP+, 90% retaining activity after 3 weeks
Purification: to homogeneity, chromatography techniques
Names used: ketodeoxygluconate dehydrogenase

Pampa, K.J.; Lokanath, N.K.; Kunishima, N.; Rai, R.V. The first crystal structure of NAD-dependent 3-dehydro-2-deoxy-D-gluconate dehydrogenase from Thermus thermophilus HB8 (2014), Acta Crystallogr. Sect. D, 70, 994-1004.
Organisms: Thermus thermophilus, Thermus thermophilus HB8 / ATCC 27634 / DSM 579
Natural substrates and products: 2-dehydro-3-deoxy-D-gluconate + NAD+ -> (4S,5S)-4,5-dihydroxy-2,6-dioxohexanoate + NADH + H+ [Thermus thermophilus, Thermus thermophilus HB8 / ATCC 27634 / DSM 579]
Cofactors: NAD+ (this enzyme prefers NAD+ as the physiological cofactor) [Thermus thermophilus]
Subunits: homotetramer (X-ay crystallography) [Thermus thermophilus]
Crystal structure: in complex with NAD+, sitting drop vapor diffusion method, using 0.1 M bicine pH 9.0, 2% (w/v) dioxane, 10% (w/v) PEG 20 000 [Thermus thermophilus]
Purification: Super Q Toyopearl 650M column chromatography, Resource Q column chromatography, Bio-Scale CHT20-I column chromatography, and Superdex 75 gel filtration [Thermus thermophilus]
Names used: DDGDH [Thermus thermophilus]; NAD-dependent 3-dehydro-2-deoxy-D-gluconate dehydrogenase [Thermus thermophilus]